Cilostazol Drug Metabolism Action Pathway (SMP0143585, PW145253)

Organism: Homo sapiens
Category: Metabolite Pathway / Drug Action

Compounds and other labels in the diagram
Cilostazol